Pathway map of differentially expressed genes involved in cytidine synthesis across the comparison groups: A glycolytic pathway; B TCA cycle; C cytidine synthesis pathways
Increased distribution of carbon metabolic flux during de novo cytidine biosynthesis via attenuation of the acetic acid metabolism pathway in Escherichia coli. Tong Ye, et al. Microb Cell Fact. 2025;24(NA). PMC11792562, F4

Pathway map of differentially expressed genes involved in cytidine synthesis across the comparison groups: A glycolytic pathway; B TCA cycle; C cytidine synthesis pathways. Each pathway is colour-coded to reflect the corresponding comparison groups. In the figure, K denotes strain K12, B denotes strain K12ΔpoxB, and A denotes strain K12ΔpoxBΔpta. “UP” indicates upregulation of gene expression, and “DOWN” indicates downregulation of gene expression

Text mining of the figure suggests these Homo sapiens genes: SDHA, SDHC, SDHB
